Molecular mechanisms involved in drug-induced liver injury caused by urate-lowering Chinese herbs
Molecular mechanisms involved in drug-induced liver injury caused by urate-lowering Chinese herbs: A network pharmacology study and biology experiments. Fan Li, et al. PLoS One. 2019;14(5):e0216948. PMC6541264, F2

Note: (A.) The potential liver injury components urate-lowering Chinese medicine are indicated by blue triangles, the core targets are indicated by red arrows; the direct targets of components and “liver injury” are represented by yellow circles, and the interaction targets of components and “liver injury” are gray. (B.) The pathways are represented by green diamond. The targets are indicated by red arrow; the direct target of the compound and disease are represented by yellow circle, and the interacting proteins are represented by gray circle. To get an initial sense of the biological processes and pathways enriched by putative targets that were relative with liver injury, the functional enrichment analysis was conducted based on DAVID. And the results were classified into several signaling pathways, including pathways in cancer, Epstein-Barr virus infection, Viral carcinogenesis, p38α mitogen-activated protein kinase (MAPK) signaling pathway, the immune system, signal transduction, gene expression, cell cycle, DNA replication, and other processes in Fig 2.

Possible Homo sapiens genes, matched automatically to the figure's text: NR3C1, HLA-C, CALM1, JUN, LGALS3, HLA-B, RXRA, XPO1, TP53, SRC, ADRB2, HUWE1, CFTR, CRK, NTRK1, ARRB2, PRKDC, TRAF2, COPS5, XRCC6, CUL2, BMI1, YWHAG, SHC1, MCC, ARRB1, HSP90AB1, STAU1, PSMA3, HSPA4, BTRC, PCNA, VCP, CALM3, EP300, YWHAB, FBXW11, ITGA4, HSPB1, NEDD4, AURKA, GRB2, USP7, PRKACA, STAT3, IQCB1, FLNA, NUCLEOLIN, CALM2, XRCC5, CAV1, RELA, FUS, FOS, GAPDH, RPL10, SMAD2, MCM2, MAPK3, IKBKE, CDK2, SMURF1, APP, TUBB, SIRT7, EGFR, TNFRSF1A, YWHAZ, VHL, YWHAE, ATF2, FN1, HDAC1, PPP2R1A, CLTC, RNF2, ACTB, MAPK14, RUVBL2, CREBBP, TERF1, NPM1, RACK1, VCAM1, EED, SOX2, OBSL1, CTNNB1, CSNK2B, UBC, BRCA1, VIM, UNG, PKM, MAP3K1, IKBKG, CCDC8, ABL1, SMAD3
